superpathway of linalool biosynthesis

Source: MetaCyc pathway diagram

Identifier: PWY2OL-4

Processes:
1. IPP + DMAPP <=> geranyl diphosphate + diphosphate
   catalysed by: GPPS (geranyl pyrophosphate synthase, small subunit, geranyl pyrophosphate synthase, large subunit) (inhibited by zoledronate, risedronate, minodronate, herbicide 14A, pamidronate, alendronate); E-farnesyl diphosphate synthase; IspA (needs or is activated by Mg2+) (inhibited by iodoacetamide); IdsA (needs or is activated by Mn2+, Mg2+); geranyl diphosphate synthase (GPPS.LSU, GPPS.SSU); farnesyl diphosphate synthase; geranylpyrophosphate synthase [chloroplast]; stellata-2,6,19-triene synthase; farnesyl pyrophosphate synthase; ω,E,E-farnesyl diphosphate synthase / dimethylallyltranstransferase; geranyl diphosphate synthase; Erg20; geranyl diphosphate synthase / myrcene synthase; geranylgeranyl diphosphate synthase
2. geranyl diphosphate + H2O => (3S)-linalool + diphosphate
   catalysed by: (3S)-nerolidol synthase / (+)-linalool synthase; (S)-linalool synthase; R-linalool synthase
3. H2O + geranyl diphosphate => (3R)-linalool + diphosphate
   catalysed by: (R)-linalool synthase; linalool synthase; R-linalool synthase; terpene synthase 1
